Organism: Limosilactobacillus fermentum (strain NBRC 3956 / LMG 18251) (Lactobacillus fermentum)

Member: tRNA (guanine-N(7)-)-methyltransferase, gene trmB (LAF_1324), UniProt B2GDC8, EC 2.1.1.33
  guanosine(46) in tRNA + S-adenosyl-L-methionine = N(7)-methylguanosine(46) in tRNA + S-adenosyl-L-homocysteine [RHEA:42708]
  Evidence for the pathway: by sequence model

Pathway: N(7)-methylguanine-tRNA biosynthesis (trna modification) in Limosilactobacillus fermentum (strain NBRC 3956 / LMG 18251) (Lactobacillus fermentum).
